Ortholog: dual oxidase maturation factor 2
KEGG ortholog K17232
Symbol: DUOXA2

Pathways:
map04900 (map04900)
Thyroid hormone synthesis (map04918)

Diseases:
Thyroid dyshormonogenesis (H00251)

Functional classification:
KEGG Orthology (KO) > Brite Hierarchies > Protein families: genetic information processing > Membrane trafficking
Membrane trafficking > Others > NADPH oxidases (Nox) and associated proteins > Nox associated proteins

Genes in model organisms:
Homo sapiens (human): DUOXA2
Mus musculus (house mouse): Duoxa2
Rattus norvegicus (rat): Duoxa2
Danio rerio (zebrafish): duoxa

References:
Grasberger H and Refetoff S. Identification of the maturation factor for dual oxidase. Evolution of an eukaryotic operon equivalent. J Biol Chem 281:18269-72 (2006) doi:10.1074/jbc.C600095200
